Reaction: 3,4-dihydroxybenzoate carboxy-lyase (catechol-forming)
KEGG reaction R00822
Also called: protocatechuate carboxy-lyase

Equation
3,4-Dihydroxybenzoate <=> Catechol + CO2

Compounds
  CO2 (C00011, CO2)
  Catechol (C00090, C6H6O2)
  3,4-Dihydroxybenzoate (C00230, C7H6O4)

Substrate-product pairs
  Catechol / 3,4-Dihydroxybenzoate (RC00391)

Pathways
  Benzoate degradation (map00362)

Enzymes
  protocatechuate decarboxylase (EC 4.1.1.63)

Cross-references
  RHEA: 22419
